4-acetylnivalenol (cpd35178) in ModelSEED biochemistry

formula C17H22O8, charge 0, mass 354.356; SMILES CC(=O)O[C@@H]1[C@@H](O)[C@H]2O[C@@H]3C=C(C)C(=O)[C@@H](O)[C@]3(CO)[C@]1(C)[C@]21CO1; InChIKey XGCUCFKWVIWWNW-CAYGJDLQSA-N

MetaCyc CPD-18426

Formed in:
- H2O + 4,15-diacetylnivalenol <=> Acetate + H+ + 4-acetylnivalenol (rxn47386)
Consumed in:
- 4-acetylnivalenol <=> nivalenol (rxn45136)
- H2O + 4-acetylnivalenol <=> Acetate + H+ + nivalenol (rxn60453)